Organism: Homo sapiens

Complexes listed under this subunit:
1. 5SHpETE_byALOX5: [this subunit], ALOX5AP, LTC4S [CellChatDB, CellPhoneDB]
2. [this subunit] x2 [PDB, hu.MAP2; PDB:6ncf, PDB:6n2w, PDB:3o8y, PDB:3v92, PDB:7ttl, PDB:7ttk, PDB:3v98, PDB:7ttj]

Subunit: ALOX5